A KEGG ortholog group

Functional classification
- KEGG Orthology (KO) > Brite Hierarchies > Protein families: genetic information processing > Transcription factors
- Transcription factors > Eukaryotic type > Basic leucine zipper (bZIP) > AP-1(-like) components, NF-E2

This ortholog is nuclear factor erythroid 2.
KEGG ortholog K09039
Symbol: NFE2

Genes in model organisms
- Homo sapiens (human): NFE2
- Mus musculus (house mouse): Nfe2
- Rattus norvegicus (rat): Nfe2

References
- Chan JY et al. Isolation of cDNA encoding the human NF-E2 protein. Proc Natl Acad Sci U S A 90:11366-70 (1993) PMID:8248255
- Shyu YC et al. Sumoylation of p45/NF-E2: nuclear positioning and transcriptional activation of the mammalian beta-like globin gene locus. Mol Cell Biol 25:10365-78 (2005) doi:10.1128/MCB.25.23.10365-10378.2005
